Pathway: Entner-Doudoroff pathway
Organism: Helicobacter pylori (strain J99 / ATCC 700824) (Campylobacter pylori J99)

Class: Carbohydrate metabolism

Member: Phosphogluconate dehydratase, gene edd (jhp_1026), UniProt Q9ZKB3, EC 4.2.1.12
  6-phospho-D-gluconate = 2-dehydro-3-deoxy-6-phospho-D-gluconate + H2O [RHEA:17277]
  Cofactors: [4Fe-4S] cluster
  Function: Catalyzes the dehydration of 6-phospho-D-gluconate to 2-dehydro-3-deoxy-6-phospho-D-gluconate.
  Evidence for the pathway: by sequence model
